A KEGG ortholog group

## Pathways
* Apoptosis - fly (map04214)
* Apoptosis - multiple species (map04215)

The ortholog described above: Bcl-2-related ovarian killer protein
KEGG ortholog K02561
Symbol: BOK

## Genes in model organisms
* Homo sapiens (human): BOK
* Mus musculus (house mouse): Bok
* Drosophila melanogaster (fruit fly): Debcl
* Rattus norvegicus (rat): Bok
* Danio rerio (zebrafish): bokb, boka

## References
* Echeverry N et al. Intracellular localization of the BCL-2 family member BOK and functional implications. Cell Death Differ 20:785-99 (2013) doi:10.1038/cdd.2013.10
